Reaction: IscU scaffold protein (MNXM147128) + [4Fe-4S](2+) cluster (MNXM732007) = IscU with bound [4Fe-4S] cluster (MNXM148286)
Not balanced or not checked.

The same reaction in each source database:
- BiGG: [4Fe-4S] iron-sulfur cluster + IscU scaffold protein = 4 H+ + IscU with bound [4Fe-4S] cluster

Names: ISC [4Fe-4S] Transfer

Source identifiers: BiGG I4FE4ST
MetaNetX MNXR100771
